One subsystem of OptFlux repository model iCAC490, a genome-scale metabolic model of Clostridium acetobutylicum ATCC 824: 2 reactions and 2 genes.

reaction | equation | compartment | EC | gene rule | PMID
Polyisopentenylpyrolinate:4-hydroxybenzoate nonaprenyltransferase | 4-Hydroxybenzoate + all-trans-Polyprenyl diphosphate ⇌ Diphosphate + 4-Hydroxy-3-polyprenylbenzoate | cytoplasm | 2.5.1.39, 2.5.1.- | Unassigned | -
all-trans-octaprenyl-diphosphate:4-hydroxybenzoate | 4-Hydroxybenzoate + all-trans-Octaprenyl diphosphate ⇌ Diphosphate + 0.37 H+ + 3-Octaprenyl-4-hydroxybenzoate | cytoplasm | 2.5.1.- | CAC0800 | -

Subsystem: ubiquinone synthesis